Pathway figure: Regulation of Microtubule Growth and Catastrophe: Unifying Theory and Experiment
Paper: Regulation of Microtubule Growth and Catastrophe: Unifying Theory and Experiment. Hugo Bowne-Anderson, et al. Trends Cell Biol. ;25(12):769-779. PMC4783267, F1

Caption: A Microtubules (in blue) are dynamic polymers that form a radial cytoskeleton (left), a bipolar mitotic spindle (center) and the linear axoneme of cilia (right).B Tubulin is a GTPase. The predominant tubulin species in solution has GTP bound to the β-subunit. Hydrolysis of GTP by the dimer in solution is slow. Hydrolysis is accelerated by incorporation of the GTP-dimer into the microtubule lattice. To enter the lattice, the GTP-dimer first associates transiently with the end before becoming strongly bound; the dissociation of the strongly bound GTP-dimer is slow and its hydrolysis occurs with a delay, resulting in a cap of GTP-tubulin at the end. The cap stabilizes the microtubule against depolymerization. If the cap is lost and GDP-tubulin is exposed at the end, depolymerization is rapid, thereby completing the hydrolysis cycle. Microtubule-associated proteins (MAPs) up- and down-regulate all steps in this pathway, thereby allowing cells exquisite control of their microtubule cytoskeleton.
